Curated chemical-gene interactions, Comparative Toxicogenomics Database
Organism: organism not stated

The compound binds to protein:
- GRIN1 (PMID 18488496)

The compound analog results in decreased activity of protein:
- GSK3B (PMID 17764934)

Interactions in context:
- CAT protein results in decreased metabolism of the compound (PMID 7503763)
- CYP2E1 protein affects the metabolism of the compound (PMID 10447556)
- CYP2E1 protein results in increased metabolism of the compound (PMID 15833037)
- Chlorine affects the reaction [the compound binds to GRIN1 protein] (PMID 18488496)
- GSTM1 gene polymorphism affects the susceptibility to the compound (PMID 18848868)
- GSTT1 gene polymorphism affects the susceptibility to the compound (PMID 18848868)
- NQO1 protein results in decreased susceptibility to the compound (PMID 19525446)

Effects on cell and tissue processes:
- the compound affects ncRNA metabolic process (PMID 27864543)

Compound: Benzene (MeSH D001554)
